# 14alpha-Hydroxy-5beta-cholest-7-ene-3,6-dione <=> 2,22-Dideoxy-3-dehydroecdysone
KEGG reaction R08136

## Equation
14alpha-Hydroxy-5beta-cholest-7-ene-3,6-dione <=> 2,22-Dideoxy-3-dehydroecdysone

## Compounds
* 2,22-Dideoxy-3-dehydroecdysone (C16498, C27H42O4)
* 14alpha-Hydroxy-5beta-cholest-7-ene-3,6-dione (C16509, C27H42O3)

## Substrate-product pairs
* 2,22-Dideoxy-3-dehydroecdysone / 14alpha-Hydroxy-5beta-cholest-7-ene-3,6-dione (RC00963)

## Pathways
* Insect hormone biosynthesis (map00981)

## Enzymes
* (EC 1.14.-.-)

## Orthologs
* ecdysteroid 25-hydroxylase (PHM, CYP306A1, K10720)

## Comment
* CYP306A1: 25-hydroxylase
